Pathway figure: Dynamics of the Actin Cytoskeleton at Adhesion Complexes
Paper: Dynamics of the Actin Cytoskeleton at Adhesion Complexes. Nicholas M. Cronin, et al. Biology (Basel). 2022 Jan;11(1):52. PMC8773209, F4
Candidate Homo sapiens genes, from OCR of the figure and alias matching: MYH14, MYO6, MYO10, MYO16, MYO19, MYH1, MYH10, MYH11, MYH13, MYH15, MYH16, MYH2, MYH3, MYH4, MYH6, MYH7, MYH7B, MYH8, MYH9, MYO1A, MYO1B, MYO1C, MYO1D, MYO1E, MYO1F, MYO1G, MYO1H, MYO3A, MYO3B, MYO5A, MYO5B, MYO5C, MYO7A, MYO7B, MYO9A, MYO9B, MYO15A, MYO15B, MYO18A, MYO18B, MYL1, MYL3, MYL4, MYL6, MYL6B, MYL10, MYL12A, MYL12B, MYL2, MYL5, MYL7, MYL9, MYL11, MYLK, MYLK2, MYLK3, ACTA1, ACTA2, ACTB, ACTC1, ACTG1, ACTG2, ROCK1, ROCK2, RHOA, CELP, CDH1, FZR1

Caption: Hypothetical illustration of the actin cytoskeleton at adherens junctions under force: E-cadherin (purple circles) forms strong homophilic interaction between adjacent cells. Adaptor proteins, such as, β- and α-catenin form cytosolic adhesion complex (orange circles) and link E-cadherin to the actin cytoskeleton (red units). In response to force, the RhoA pathway (yellow) is activated, which in turn activates the actomyosin pathway culminating in force generation by non-muscle myosin (blue ovals) and further reinforcement of the actin cytoskeleton.
